METTL3 (methyltransferase like 3)
Signalling relations curated in SPIKE. Organism: Homo sapiens.

Upstream: ATM regulates (effect not stated) METTL3 by phosphorylation [Matsuoka 2007, PMID 17525332]